MNXR106897: L-asparagine hydro-lyase (3-cyanoalanine-forming)

Reaction: 3-cyano-L-alanine + H2O = L-asparagine
Mass and charge balanced.
Compounds:
- 3-cyano-L-alanine (MNXM1105116; chebi:77860), C4H6N2O2, charge 0, SMILES N#CC[C@H]([NH3+])C(=O)[O-]
- H2O (WATER; mnx:WATER), H2O, charge 0, SMILES [H]O[H]
- L-asparagine (MNXM1107821; chebi:58048), C4H8N2O3, charge 0, SMILES NC(=O)C[C@H]([NH3+])C(=O)[O-]
EC numbers: 3.5.5.4 (cyanoalanine nitrilase); 4.2.1.65 (3-cyanoalanine hydratase)

The same reaction in each source database:
- KEGG R01267 (L-asparagine hydro-lyase (3-cyanoalanine-forming)): L-Asparagine <=> 3-Cyano-L-alanine + H2O
- MetaCyc 3-CYANOALANINE-HYDRATASE-RXN: L-asparagine <= H+ + H2O + 3-cyano-L-alanine
- Rhea 15385: L-asparagine = 3-cyano-L-alanine + H2O
- SABIO-RK 1484: L-Asparagine = H2O + 3-Cyano-L-alanine
- ModelSEED rxn00937 (L-asparagine hydro-lyase (3-cyanoalanine-forming); 3-cyanoalanine hydratase; L-Asparagine hydro-lyase; L-asparagine hydro-lyase; R01267; beta-CNA nitrilase; beta-CNAla hydrolase; beta-cyanoalanine hydratase; beta-cyanoalanine hydrolase): L-Asparagine = H2O + L-3-Cyanoalanine
- ModelSEED rxn30579 (3-CYANOALANINE-HYDRATASE-RXN; 3-cyanoalanine hydratase; L-Asparagine hydro-lyase; L-asparagine hydro-lyase; L-asparagine hydro-lyase (3-cyanoalanine-forming); beta-CNA nitrilase; beta-CNAla hydrolase; beta-cyanoalanine hydratase; beta-cyanoalanine hydrolase; reac_96): L-Asparagine = H2O + L-3-Cyanoalanine
- ModelSEED rxn32243 (3-cyanoalanine hydratase; L-Asparagine hydro-lyase; L-asparagine hydro-lyase; L-asparagine hydro-lyase (3-cyanoalanine-forming); beta-CNA nitrilase; beta-CNAla hydrolase; beta-cyanoalanine hydratase; beta-cyanoalanine hydrolase; rxn87_m): H2O + L-3-Cyanoalanine = L-Asparagine
- VMH ASNHL: L-asparagine => h + Water + L-3-Cyanoalanine
